Curated chemical-gene interactions, Comparative Toxicogenomics Database (part 4 of 4)
Organism: Homo sapiens

- the compound metabolite inhibits the reaction [[[Tobacco Smoke Pollution co-treated with Particulate Matter] results in increased lipid oxidation] which results in increased abundance of Malondialdehyde], in Bronchi, Epithelial Cells, Cell Line, Transformed (PMID 32387680)
- the compound inhibits the reaction [Cadmium results in increased lysosomal lumen acidification], in Mesenchymal Stem Cells, Lysosomes (PMID 31035011)
- the compound inhibits the reaction [[Tobacco Smoke Pollution co-treated with Particulate Matter] results in increased NADPH oxidation], in Bronchi, Epithelial Cells, Cell Line, Transformed (PMID 32387680)
- the compound metabolite inhibits the reaction [[Tobacco Smoke Pollution co-treated with Particulate Matter] results in increased NADPH oxidation], in Bronchi, Epithelial Cells, Cell Line, Transformed (PMID 32387680)
- the compound inhibits the reaction [Cadmium results in increased necrotic cell death], in Mesenchymal Stem Cells (PMID 31035011)
- Genistein promotes the reaction [the compound results in increased negative regulation of cell population proliferation], in Mammary Glands, Human, Cell Line, Tumor (PMID 29899271)
- [the compound co-treated with TNFSF10 protein] results in increased negative regulation of cell population proliferation, in Urinary Bladder, Cell Line, Tumor (PMID 29792947)
- the compound inhibits the reaction [Retinaldehyde results in increased negative regulation of cell population proliferation], in Retinal Pigment Epithelium, Cell Line (PMID 33894213)
- the compound promotes the reaction [Genistein results in increased negative regulation of cell population proliferation], in Mammary Glands, Human, Cell Line, Tumor (PMID 29899271)
- the compound results in increased negative regulation of cell population proliferation, in Mammary Glands, Human, Cell Line, Tumor (PMID 29899271)
- the compound results in increased negative regulation of cell population proliferation, in Lung, Cell Line, Tumor (PMID 27878984)
- TNFRSF10B protein promotes the reaction [[the compound co-treated with TNFSF10 protein] results in increased negative regulation of cell population proliferation], in Urinary Bladder, Cell Line, Tumor (PMID 29792947)
- the compound inhibits the reaction [Cadmium Chloride results in increased negative regulation of cellular metabolic process], in Kidney Tubules, Proximal, Epithelial Cells, Cell Line, Transformed (PMID 35122928)
- the compound results in increased negative regulation of G2/M transition of mitotic cell cycle, in Urinary Bladder, Cell Line, Tumor (PMID 29792947)
- the compound results in increased negative regulation of G2/M transition of mitotic cell cycle, in Lung, Cell Line, Tumor (PMID 27878984)
- [Genistein co-treated with the compound] results in increased negative regulation of histone deacetylase activity, in Mammary Glands, Human, Cell Line, Tumor (PMID 29899271)
- the compound inhibits the reaction [[Tobacco Smoke Pollution co-treated with Particulate Matter] results in increased negative regulation of mitochondrial membrane potential], in Bronchi, Epithelial Cells, Cell Line, Transformed (PMID 32387680)
- the compound metabolite inhibits the reaction [[Tobacco Smoke Pollution co-treated with Particulate Matter] results in increased negative regulation of mitochondrial membrane potential], in Bronchi, Epithelial Cells, Cell Line, Transformed (PMID 32387680)
- NGF protein inhibits the reaction [the compound results in increased negative regulation of mitotic cell cycle], in Skin, Cell Line, Tumor (PMID 29407470)
- the compound results in increased negative regulation of mitotic cell cycle, in HL-60 Cells (PMID 26833863)
- the compound results in increased negative regulation of mitotic cell cycle, in Skin, Cell Line, Tumor (PMID 29407470)
- the compound results in increased negative regulation of mitotic cell cycle, in Hep G2 Cells (PMID 31838189)
- [Genistein co-treated with the compound] results in increased negative regulation of mitotic cell cycle phase transition, in Mammary Glands, Human, Cell Line, Tumor (PMID 29899271)
- [Genistein co-treated with the compound] results in increased negative regulation of transferase activity, in Mammary Glands, Human, Cell Line, Tumor (PMID 29899271)
- 2-(4-morpholinyl)-8-phenyl-4H-1-benzopyran-4-one promotes the reaction [[the compound co-treated with TNFSF10 protein] results in increased positive regulation of apoptotic process], in Urinary Bladder, Cell Line, Tumor (PMID 29792947)
- Acetylcysteine inhibits the reaction [[the compound co-treated with TNFSF10 protein] results in increased positive regulation of apoptotic process], in Urinary Bladder, Cell Line, Tumor (PMID 29792947)
- benzyloxycarbonyl-valyl-alanyl-aspartyl-fluoromethane inhibits the reaction [[the compound co-treated with TNFSF10 protein] results in increased positive regulation of apoptotic process], in Urinary Bladder, Cell Line, Tumor (PMID 29792947)
- BID protein promotes the reaction [[the compound co-treated with TNFSF10 protein] results in increased positive regulation of apoptotic process], in Urinary Bladder, Cell Line, Tumor (PMID 29792947)
- [Genistein co-treated with the compound] results in increased positive regulation of apoptotic process, in Mammary Glands, Human, Cell Line, Tumor (PMID 29899271)
- IL1B protein inhibits the reaction [the compound results in increased positive regulation of apoptotic process], in Hep G2 Cells (PMID 35724838)
- NFE2L2 protein inhibits the reaction [[the compound co-treated with TNFSF10 protein] results in increased positive regulation of apoptotic process], in Urinary Bladder, Cell Line, Tumor (PMID 29792947)
- NFE2L2 protein promotes the reaction [Acetylcysteine inhibits the reaction [[the compound co-treated with TNFSF10 protein] results in increased positive regulation of apoptotic process]], in Urinary Bladder, Cell Line, Tumor (PMID 29792947)
- the compound affects the reaction [Cisplatin results in increased positive regulation of apoptotic process], in Ovary, Cell Line, Tumor (PMID 25159039)
- [the compound co-treated with TNFSF10 protein] results in increased positive regulation of apoptotic process, in Urinary Bladder, Cell Line, Tumor (PMID 29792947)
- the compound inhibits the reaction [sodium arsenite results in increased positive regulation of apoptotic process], in Bronchi, Epithelial Cells, Cell Line, Transformed (PMID 31299238)
- the compound promotes the reaction [Arsenic Trioxide results in increased positive regulation of apoptotic process], in Myeloid Progenitor Cells, Cell Line, Tumor (PMID 22922937)
- the compound results in increased positive regulation of apoptotic process, in Urinary Bladder, Cell Line, Tumor (PMID 29792947)
- the compound results in increased positive regulation of apoptotic process, in Lung, Cell Line, Tumor (PMID 27878984)
- the compound results in increased positive regulation of apoptotic process, in Respiratory Mucosa, Cell Line (PMID 27878984)
- the compound results in increased positive regulation of apoptotic process, in Hep G2 Cells (PMID 35724838)
- TNF protein inhibits the reaction [the compound results in increased positive regulation of apoptotic process], in Hep G2 Cells (PMID 35724838)
- TNFRSF10B protein promotes the reaction [[the compound co-treated with TNFSF10 protein] results in increased positive regulation of apoptotic process], in Urinary Bladder, Cell Line, Tumor (PMID 29792947)
- TNFSF10 protein promotes the reaction [the compound results in increased positive regulation of apoptotic process], in Urinary Bladder, Cell Line, Tumor (PMID 29792947)
- NFE2L2 protein promotes the reaction [the compound inhibits the reaction [sodium arsenite results in increased positive regulation of autophagosome assembly]], in Bronchi, Epithelial Cells, Cell Line (PMID 23589329)
- the compound inhibits the reaction [sodium arsenite results in increased positive regulation of autophagosome assembly], in Bronchi, Epithelial Cells, Cell Line (PMID 23589329)
- NFE2L2 protein promotes the reaction [the compound inhibits the reaction [sodium arsenite results in decreased positive regulation of autophagosome maturation]], in Bronchi, Epithelial Cells, Cell Line (PMID 23589329)
- the compound inhibits the reaction [Pyruvaldehyde results in increased positive regulation of cell death], in Neural Stem Cells, Cell Line, Tumor (PMID 25933243)
- the compound inhibits the reaction [tert-Butylhydroperoxide results in decreased positive regulation of cell population proliferation], in Hep G2 Cells (PMID 28733231)
- the compound promotes the reaction [Arsenic Trioxide results in decreased positive regulation of cell population proliferation], in Myeloid Progenitor Cells, Cell Line, Tumor (PMID 22922937)
- the compound results in increased positive regulation of DNA-binding transcription factor activity, in Bronchi, Epithelial Cells, Cell Line, Transformed (PMID 31299238)
- [the compound results in increased positive regulation of DNA-binding transcription factor activity] which results in increased activity of NFE2L2 protein, in Bronchi, Epithelial Cells, Cell Line, Transformed (PMID 31299238)
- the compound promotes the reaction [Arsenic Trioxide results in increased positive regulation of endoplasmic reticulum unfolded protein response], in Myeloid Progenitor Cells, Cell Line, Tumor (PMID 22922937)
- SIRT3 protein promotes the reaction [the compound results in increased positive regulation of ferroptosis], in HCT116 Cells (PMID 39291655)
- the compound results in increased positive regulation of ferroptosis, in HCT116 Cells (PMID 39291655)
- the compound inhibits the reaction [Pyruvaldehyde results in decreased positive regulation of glucose import], in Neural Stem Cells, Cell Line, Tumor (PMID 25933243)
- the compound results in increased positive regulation of glucose import, in Neural Stem Cells, Cell Line, Tumor (PMID 25933243)
- the compound results in increased positive regulation of glutathione biosynthetic process, in Retinal Pigment Epithelium, Cell Line (PMID 33894213)
- the compound inhibits the reaction [TNF protein results in increased positive regulation of heterotypic cell-cell adhesion], in Retinal Pigment Epithelium, Cell Line (PMID 33894213)
- the compound inhibits the reaction [[TNF protein results in increased positive regulation of proteasomal protein catabolic process] which results in increased positive regulation of I-kappaB kinase/NF-kappaB signaling], in Myeloid Progenitor Cells, Cell Line, Tumor (PMID 22922937)
- the compound inhibits the reaction [[Tobacco Smoke Pollution co-treated with Particulate Matter] results in increased positive regulation of inflammatory response], in Bronchi, Epithelial Cells, Cell Line, Transformed (PMID 32387680)
- the compound metabolite inhibits the reaction [[Tobacco Smoke Pollution co-treated with Particulate Matter] results in increased positive regulation of inflammatory response], in Bronchi, Epithelial Cells, Cell Line, Transformed (PMID 32387680)
- dorsomorphin inhibits the reaction [the compound results in increased positive regulation of lipid catabolic process], in HCT116 Cells (PMID 39291655)
- Sirolimus inhibits the reaction [the compound results in increased positive regulation of lipid catabolic process], in HCT116 Cells (PMID 39291655)
- SIRT3 protein promotes the reaction [the compound results in increased positive regulation of lipid catabolic process], in HCT116 Cells (PMID 39291655)
- the compound results in increased positive regulation of lipid catabolic process, in HCT116 Cells (PMID 39291655)
- BID protein promotes the reaction [[the compound co-treated with TNFSF10 protein] results in decreased positive regulation of mitochondrial membrane potential], in Urinary Bladder, Cell Line, Tumor (PMID 29792947)
- [the compound co-treated with TNFSF10 protein] results in decreased positive regulation of mitochondrial membrane potential, in Urinary Bladder, Cell Line, Tumor (PMID 29792947)
- IL1B protein inhibits the reaction [the compound results in increased positive regulation of necrotic cell death], in Hep G2 Cells (PMID 35724838)
- the compound results in increased positive regulation of necrotic cell death, in Hep G2 Cells (PMID 35724838)
- TNF protein inhibits the reaction [the compound results in increased positive regulation of necrotic cell death], in Hep G2 Cells (PMID 35724838)
- the compound inhibits the reaction [Pyruvaldehyde results in increased positive regulation of p38MAPK cascade], in Neural Stem Cells, Cell Line, Tumor (PMID 25933243)
- the compound inhibits the reaction [TNF protein results in increased positive regulation of proteasomal protein catabolic process], in Myeloid Progenitor Cells, Cell Line, Tumor (PMID 22922937)
- Acetylcysteine inhibits the reaction [the compound results in increased positive regulation of protein import into nucleus], in Urinary Bladder, Cell Line, Tumor (PMID 29792947)
- Acetylcysteine inhibits the reaction [[the compound results in increased positive regulation of protein import into nucleus] which affects the localization of NFE2L2 protein modified form], in Urinary Bladder, Cell Line, Tumor (PMID 29792947)
- the compound results in increased positive regulation of protein import into nucleus, in Hep G2 Cells (PMID 28733231)
- the compound results in increased positive regulation of protein import into nucleus, in Urinary Bladder, Cell Line, Tumor (PMID 29792947)
- the compound results in increased positive regulation of protein import into nucleus, in Bronchi, Epithelial Cells, Cell Line, Transformed (PMID 31299238)
- [the compound results in increased positive regulation of protein import into nucleus] which affects the localization of NFE2L2 protein, in Hep G2 Cells (PMID 28733231)
- [the compound results in increased positive regulation of protein import into nucleus] which affects the localization of NFE2L2 protein, in Bronchi, Epithelial Cells, Cell Line, Transformed (PMID 31299238)
- [the compound results in increased positive regulation of protein import into nucleus] which affects the localization of NFE2L2 protein modified form, in Urinary Bladder, Cell Line, Tumor (PMID 29792947)
- TNFSF10 protein inhibits the reaction [the compound results in increased positive regulation of protein import into nucleus], in Urinary Bladder, Cell Line, Tumor (PMID 29792947)
- TNFSF10 protein inhibits the reaction [[the compound results in increased positive regulation of protein import into nucleus] which affects the localization of NFE2L2 protein modified form], in Urinary Bladder, Cell Line, Tumor (PMID 29792947)
- the compound results in increased positive regulation of protein localization to nucleus, in Retinal Pigment Epithelium, Cell Line (PMID 33894213)
- the compound results in increased positive regulation of protein localization to nucleus, in Hep G2 Cells (PMID 35724838)
- [the compound results in increased positive regulation of protein localization to nucleus] which affects the localization of NFE2L2 protein, in Retinal Pigment Epithelium, Cell Line (PMID 33894213)
- [the compound results in increased positive regulation of protein localization to nucleus] which affects the localization of NFE2L2 protein, in Hep G2 Cells (PMID 35724838)
- the compound promotes the reaction [Arsenic Trioxide results in decreased positive regulation of protein secretion], in Myeloid Progenitor Cells, Cell Line, Tumor (PMID 22922937)
- the compound results in decreased positive regulation of protein secretion, in Myeloid Progenitor Cells, Cell Line, Tumor (PMID 22922937)
- Acetylcysteine inhibits the reaction [the compound results in increased positive regulation of reactive oxygen species biosynthetic process], in Urinary Bladder, Cell Line, Tumor (PMID 29792947)
- dorsomorphin inhibits the reaction [the compound results in increased positive regulation of reactive oxygen species biosynthetic process], in HCT116 Cells (PMID 39291655)
- Sirolimus inhibits the reaction [the compound results in increased positive regulation of reactive oxygen species biosynthetic process], in HCT116 Cells (PMID 39291655)
- the compound inhibits the reaction [Pyruvaldehyde results in increased positive regulation of reactive oxygen species biosynthetic process], in Neural Stem Cells, Cell Line, Tumor (PMID 25933243)
- the compound inhibits the reaction [sodium arsenite results in increased positive regulation of reactive oxygen species biosynthetic process], in Bronchi, Epithelial Cells, Cell Line, Transformed (PMID 27774770, 31299238)
- the compound inhibits the reaction [tert-Butylhydroperoxide results in increased positive regulation of reactive oxygen species biosynthetic process], in Hep G2 Cells (PMID 28733231)
- the compound inhibits the reaction [[Tobacco Smoke Pollution co-treated with Particulate Matter] results in increased positive regulation of reactive oxygen species biosynthetic process], in Bronchi, Epithelial Cells, Cell Line, Transformed (PMID 32387680)
- the compound metabolite inhibits the reaction [[Tobacco Smoke Pollution co-treated with Particulate Matter] results in increased positive regulation of reactive oxygen species biosynthetic process], in Bronchi, Epithelial Cells, Cell Line, Transformed (PMID 32387680)
- the compound results in increased positive regulation of reactive oxygen species biosynthetic process, in Urinary Bladder, Cell Line, Tumor (PMID 29792947)
- the compound results in increased positive regulation of reactive oxygen species biosynthetic process, in HCT116 Cells (PMID 39291655)
- TNFSF10 protein promotes the reaction [the compound results in increased positive regulation of reactive oxygen species biosynthetic process], in Urinary Bladder, Cell Line, Tumor (PMID 29792947)
- the compound inhibits the reaction [sodium arsenite results in decreased positive regulation of superoxide dismutase activity], in Bronchi, Epithelial Cells, Cell Line, Transformed (PMID 27774770)
- [the compound results in increased activity of TNFSF10 protein] which results in increased positive regulation of TRAIL-activated apoptotic signaling pathway, in Urinary Bladder, Cell Line, Tumor (PMID 29792947)
- the compound results in increased positive regulation of transcription by RNA polymerase II, in Hep G2 Cells (PMID 26991801)
- the compound results in increased positive regulation of transcription from RNA polymerase II promoter in response to oxidative stress, in Hep G2 Cells (PMID 26473469)
- the compound inhibits the reaction [Doxorubicin results in increased protein lipidation involved in autophagosome assembly], in Intestine, Large, Cell Line, Tumor (PMID 31563593)
- the compound results in increased protein lipidation involved in autophagosome assembly, in Retinal Pigment Epithelium, Cell Line (PMID 33894213)
- brusatol inhibits the reaction [the compound inhibits the reaction [AGT protein modified form results in increased protein oxidation]], in Human Umbilical Vein Endothelial Cells (PMID 31957488)
- NFE2L2 protein affects the reaction [the compound inhibits the reaction [AGT protein modified form results in increased protein oxidation]], in Human Umbilical Vein Endothelial Cells (PMID 31957488)
- the compound inhibits the reaction [AGT protein modified form results in increased protein oxidation], in Human Umbilical Vein Endothelial Cells (PMID 31957488)
- the compound inhibits the reaction [epoxomicin results in increased reactive oxygen species biosynthetic process], in Neurons, Cell Line, Tumor (PMID 27345029)
- the compound results in increased reactive oxygen species biosynthetic process, in HL-60 Cells (PMID 26833863)
- the compound results in increased reactive oxygen species biosynthetic process, in THP-1 Cells (PMID 30965051)
- brusatol inhibits the reaction [the compound inhibits the reaction [[AGT protein modified form results in increased reactive oxygen species metabolic process] which results in increased abundance of Reactive Oxygen Species]], in Human Umbilical Vein Endothelial Cells (PMID 31957488)
- the compound inhibits the reaction [[AGT protein modified form results in increased reactive oxygen species metabolic process] which results in increased abundance of Reactive Oxygen Species], in Human Umbilical Vein Endothelial Cells (PMID 31957488)
- the compound results in increased reactive oxygen species metabolic process, in Bronchi, Epithelial Cells, Cell Line (PMID 22807314)
- Acetylcysteine inhibits the reaction [the compound affects regulation of mitochondrial membrane potential], in HL-60 Cells (PMID 26833863)
- brusatol inhibits the reaction [the compound inhibits the reaction [AGT protein modified form affects regulation of mitochondrial membrane potential]], in Human Umbilical Vein Endothelial Cells, Mitochondria (PMID 31957488)
- the compound affects regulation of mitochondrial membrane potential, in HL-60 Cells (PMID 26833863)
- the compound inhibits the reaction [AGT protein modified form affects regulation of mitochondrial membrane potential], in Human Umbilical Vein Endothelial Cells, Mitochondria (PMID 31957488)
- the compound inhibits the reaction [Cadmium affects regulation of mitochondrial membrane potential], in Mesenchymal Stem Cells, Mitochondria (PMID 31035011)
- the compound inhibits the reaction [Oxidopamine affects regulation of mitochondrial membrane potential], in Sympathetic Nervous System, Cell Line, Tumor (PMID 19780897)
- the compound inhibits the reaction [IL1B protein results in increased regulation of NIK/NF-kappaB signaling], in Bronchi, Epithelial Cells, Cell Line (PMID 28790194)
- brusatol inhibits the reaction [the compound inhibits the reaction [AGT protein modified form results in increased release of cytochrome c from mitochondria]], in Human Umbilical Vein Endothelial Cells, Mitochondria (PMID 31957488)
- the compound inhibits the reaction [AGT protein modified form results in increased release of cytochrome c from mitochondria], in Human Umbilical Vein Endothelial Cells, Mitochondria (PMID 31957488)
- the compound inhibits the reaction [[Estradiol results in decreased RNA polymerase binding] which binds to COMT promoter], in MCF-7 Cells (PMID 30684530)
- the compound inhibits the reaction [[Genistein results in decreased RNA polymerase binding] which binds to COMT promoter], in MCF-7 Cells (PMID 30684530)
- the compound results in decreased RNA polymerase binding, in MCF-7 Cells (PMID 30684530)
- [the compound results in decreased RNA polymerase binding] which binds to COMT promoter, in MCF-7 Cells (PMID 30684530)
- brusatol inhibits the reaction [the compound inhibits the reaction [AGT protein modified form results in increased superoxide-generating NADPH oxidase activity]], in Human Umbilical Vein Endothelial Cells (PMID 31957488)
- NFE2L2 protein affects the reaction [the compound inhibits the reaction [AGT protein modified form results in increased superoxide-generating NADPH oxidase activity]], in Human Umbilical Vein Endothelial Cells (PMID 31957488)
- the compound inhibits the reaction [AGT protein modified form results in increased superoxide-generating NADPH oxidase activity], in Human Umbilical Vein Endothelial Cells (PMID 31957488)
- the compound inhibits the reaction [[bisphenol A affects triglyceride metabolic process] which results in increased abundance of Triglycerides], in Liver, Cell Line, Transformed (PMID 36670177)
- NGF protein inhibits the reaction [the compound results in decreased wound healing, spreading of cells], in Skin, Cell Line, Tumor (PMID 29407470)
- the compound results in decreased wound healing, spreading of cells, in Skin, Cell Line, Tumor (PMID 29407470)

Compound: sulforaphane (MeSH C016766)
